# Mantidae mantis egg-case
KEGG drug D09156

## Properties
  Source: Paratenodera sinensis, Statilia maculata, Mantis religiosa, Hierodula patellifera, Hierodula

## Efficacy
  Antidiuretic

## Classification
  Risk category of Japanese OTC drugs > Third-class OTC drugs > Crude drugs > Mantis egg case
  Crude drugs > Animals > Insects

## Comment
  Mantidae mantis egg-case (egg sheath)

## Cross-references
  PubChem: 96025836
